Pathway: Measles
KEGG reference pathway map05162
Class: Human Diseases > Infectious disease: viral

Measles virus (MV) is highly contagious virus that leads infant death worldwide. Humans are the unique natural reservoir for this virus. MV infection is characterized by virus-induced immune suppression that can lead to increased susceptibility to secondary bacterial and viral infections. The P, V and C proteins act as virulence factors to suppress innate immune response in host by inhibiting signaling for both type I IFN induction and JAK/STAT-mediated interferon-stimulated gene (ISG) induction. Moreover,  H protein expressed on viral particles and binding to SLAM or CD46,  as well as N protein liberated from infected cells and interacting with Fc-gamma R, causes an inhibition of IL-12 synthesis in dendritic cells. IL-12 is a key cytokine inducing cellular immune responses to protect host from the harm caused by pathogenic infections.

[Interactions and regulation]
* The complex of F + H binds CLEC4L_M and TLR2/TLR4.
* TLR2/TLR4 activates MYD88.
* MYD88 activates IRAK1/IRAK4.
* IRAK1/IRAK4 activates TRAF6.
* TRAF6 activates the complex of MAP3K7 + MAP3K7IP2.
* The complex of MAP3K7 + MAP3K7IP2 activates IKBKA/IKBKB/IKBKG by phosphorylation.
* The complex of MAP3K7 + MAP3K7IP2 indirectly activates JNK.
* JNK activates JUN/FOS.
* JUN/FOS induces expression of IL1A/IL1B, IL6 and IL12A/IL12B.
* IKBKA/IKBKB/IKBKG activates NFKBIB/NFKBIA.
* H binds CD46 and SLAMF1.
* CD46 binds MSN.
* N activates IRF3.
* IRF3 induces expression of IFNA and IFNB.
* V inhibits IRF3.
* V inhibits IFIH1.
* IFIH1 activates MAVS.
* MAVS activates TRAF3 and IKBKA/IKBKB/IKBKG.
* TRAF3 activates the complex of IKBKE + TBK1.
* The complex of IKBKE + TBK1 activates IRF3 by phosphorylation.
* RIGI activates MAVS.
* V inhibits IRF7.
* IRF7 induces expression of IFNA and IFNB.
* V inhibits NFKB1/RELA.
* NFKB1/RELA induces expression of IFNA and IFNB.
* P inhibits NFKB1/RELA.
* C inhibits NFKB1/RELA.
* C inhibits IRF3.
* TLR7/TLR9 activates MYD88.
* IRAK1/IRAK4 activates IRF7.
* IFNA/IFNB activates IFNAR1/IFNAR2.
* IFNAR1/IFNAR2 binds JAK1/TYK2.
* JAK1/TYK2 activates STAT1/STAT2 by phosphorylation.
* STAT1/STAT2 binds IRF9.
* IRF9 induces expression of OAS, ADAR, MX and EIF2AK1 group (EIF2AK1, EIF2AK2, EIF2AK3, EIF2AK4).
* RACK1 binds IFNAR1/IFNAR2 and STAT1/STAT2.
* V inhibits JAK1/TYK2, STAT1/STAT2 and HSPA1_6_8.
* HSPA1_6_8 binds N.
* N binds P.
* CSNK2A/CSNK2B activates P by phosphorylation.
* P indirectly activates TNFAIP3.
* TNFAIP3 inhibits TRAF6.
* P inhibits STAT1/STAT2 and JAK1/TYK2.
* C inhibits STAT1/STAT2.
* NFKB1/RELA induces expression of IL1A/IL1B, IL6 and IL12A/IL12B.
* The complex of F + H binds M.
* M binds N.
* N binds L.
* P binds L.
* P activates RCHY1.
* RCHY1 inhibits TP53 by ubiquitination.
* C indirectly inhibits EIF2AK1 group.
* EIF2AK1 group phosphorylates EIF2S1.
* N inhibits EIF3H.
* TNFSF6 activates TNFRSF6.
* TNFRSF6 activates FADD.
* FADD activates CASP8.
* CASP8 activates CASP3 and BID.
* BID activates BAX and BAK.
* V inhibits TP73.
* TP73 induces expression of BBC3.
* TRADD activates FADD.
* BAD inhibits BCL2 and BCL2L1.
* BCL2 inhibits BAX and BAK.
* CYC activates CASP9.
* CASP9 activates CASP3.
* APAF1 activates CASP9.
* CDKN1B inhibits the complex of CCND1 group (CCND1, CCND2, CCND3, CCNE) + CDK4/CDK6/CDK2.
* IL2 activates IL2RA/IL2RB/IL2RG.
* IL2RA/IL2RB/IL2RG binds JAK1/JAK3.
* JAK1/JAK3 activates STAT3/STAT5A/STAT5B by phosphorylation.
* CD28 indirectly activates PIK3R1_2_3/PIK3CA_B_D.
* PIK3R1_2_3/PIK3CA_B_D activates Phosphatidylinositol-3,4,5-trisphosphate.
* Phosphatidylinositol-3,4,5-trisphosphate activates AKT.
* AKT inhibits GSK3B by phosphorylation.
* CBLB inhibits PIK3R1_2_3/PIK3CA_B_D by ubiquitination.
* H activates SLAMF1.
* SLAMF1 inhibits and represses expression of IL12A/IL12B.
* N binds FCGR2B.
* FCGR2B inhibits and represses expression of IL12A/IL12B.

[Orthologs on the map]
* phosphatidylinositol-4,5-bisphosphate 3-kinase catalytic subunit alpha/beta/delta (PIK3CA_B_D, K00922) [EC 2.7.1.153]: human PIK3CA, PIK3CB, PIK3CD, PIK3CG
* apoptotic protease-activating factor (APAF1, K02084): human APAF1
* cyclin-dependent kinase 4 (CDK4, K02089) [EC 2.7.11.22]: human CDK4
* cyclin-dependent kinase 6 (CDK6, K02091) [EC 2.7.11.22]: human CDK6
* Bcl-2-antagonist of cell death (BAD, K02158): human BAD
* apoptosis regulator BAX (BAX, K02159): human BAX
* apoptosis regulator Bcl-2 (BCL2, K02161): human BCL2
* caspase 3 (CASP3, K02187) [EC 3.4.22.56]: human CASP3
* cyclin-dependent kinase 2 (CDK2, K02206) [EC 2.7.11.22]: human CDK2
* FAS-associated death domain protein (FADD, K02373): human FADD
* nuclear factor NF-kappa-B p105 subunit (NFKB1, K02580): human NFKB1
* NF-kappa-B inhibitor beta (NFKBIB, K02581): human NFKBIB
* phosphoinositide-3-kinase regulatory subunit alpha/beta/delta (PIK3R1_2_3, K02649): human P3R3URF-PIK3R3, PIK3R5, PIK3R1, PIK3R2, PIK3R3
* glycogen synthase kinase 3 beta (GSK3B, K03083) [EC 2.7.11.26]: human GSK3B
* casein kinase II subunit alpha (CSNK2A, K03097) [EC 2.7.11.1]: human CSNK2A1, CSNK2A2, CSNK2A3; budding yeast CKA1, CKA2
* casein kinase II subunit beta (CSNK2B, K03115): human CSNK2B; budding yeast CKB1, CKB2
* tumor necrosis factor receptor type 1-associated DEATH domain protein (TRADD, K03171): human TRADD
* TNF receptor-associated factor 3 (TRAF3, K03174): human TRAF3
* TNF receptor-associated factor 6 (TRAF6, K03175) [EC 2.3.2.27]: human TRAF6
* translation initiation factor 2 subunit 1 (EIF2S1, K03237): human EIF2S1; budding yeast SUI2
* translation initiation factor 3 subunit H (EIF3H, K03247): human EIF3H
* heat shock 70kDa protein 1/6/8 (HSPA1_6_8, K03283): human HSPA1A, HSPA1B, HSPA1L, HSPA2, HSPA6, HSPA8; budding yeast SSA1, SSA3, SSB1, SSA4, SSA2, SSB2
* membrane cofactor protein (CD46, MCP, K04007): human CD46
* proto-oncogene protein c-fos (FOS, K04379): human FOS
* interleukin 1 alpha (IL1A, K04383): human IL1A
* tumor necrosis factor ligand superfamily member 6 (TNFSF6, FASL, K04389): human FASLG
* tumor necrosis factor receptor superfamily member 6 (TNFRSF6, FAS, K04390): human FAS
* caspase 8 (CASP8, K04398) [EC 3.4.22.61]: human CASP8
* caspase 9 (CASP9, K04399) [EC 3.4.22.62]: human CASP9
* TAK1-binding protein 2 (MAP3K7IP2, TAB2, K04404): human TAB2
* mitogen-activated protein kinase kinase kinase 7 (MAP3K7, TAK1, K04427) [EC 2.7.11.25]: human MAP3K7
* mitogen-activated protein kinase 8/9/10 (c-Jun N-terminal kinase) (JNK, K04440) [EC 2.7.11.24]: human MAPK8, MAPK9, MAPK10
* transcription factor AP-1 (JUN, K04448): human JUN
* tumor protein p53 (TP53, P53, K04451): human TP53
* RAC serine/threonine-protein kinase (AKT, K04456) [EC 2.7.11.1]: human AKT3, AKT1, AKT2
* inhibitor of nuclear factor kappa-B kinase subunit alpha (IKBKA, IKKA, K04467) [EC 2.7.11.10]: human CHUK
* G1/S-specific cyclin-D1 (CCND1, K04503): human CCND1
* interleukin 1 beta (IL1B, K04519): human IL1B
* Bcl-2-like 1 (apoptosis regulator Bcl-X) (BCL2L1, bcl-xL, K04570): human BCL2L1
* signal transducer and activator of transcription 3 (STAT3, K04692): human STAT3
* interferon regulatory factor 9 (IRF9, ISGF3G, K04693): human IRF9
* BH3 interacting domain death agonist (BID, K04726): human BID
* myeloid differentiation primary response protein MyD88 (MYD88, K04729): human MYD88
* interleukin-1 receptor-associated kinase 1 (IRAK1, K04730) [EC 2.7.11.1]: human IRAK1
* interleukin-1 receptor-associated kinase 4 (IRAK4, K04733) [EC 2.7.11.1]: human IRAK4
* NF-kappa-B inhibitor alpha (NFKBIA, K04734): human NFKBIA
* transcription factor p65 (RELA, K04735): human RELA
* interleukin 2 receptor alpha (IL2RA, CD25, K05068): human IL2RA
* interleukin 2 receptor beta (IL2RB, CD122, K05069): human IL2RB
* interleukin 2 receptor gamma (IL2RG, CD132, K05070): human IL2RG
* interferon receptor 1 (IFNAR1, K05130): human IFNAR1
* interferon receptor 2 (IFNAR2, K05131): human IFNAR2
* toll-like receptor 7 (TLR7, K05404): human TLR7
* interleukin 6 (IL6, K05405): human IL6
* interleukin 12A (IL12A, K05406): human IL12A
* TANK-binding kinase 1 (TBK1, K05410) [EC 2.7.11.10]: human TBK1
* interferon regulatory factor 3 (IRF3, K05411): human IRF3
* interferon alpha (IFNA, K05414): human IFNA1, IFNA2, IFNA4, IFNA5, IFNA6, IFNA7, IFNA8, IFNA10, IFNA13, IFNA14, IFNA16, IFNA17, IFNA21
* interferon beta (IFNB, K05415): human IFNB1
* interleukin 12B (IL12B, K05425): human IL12B
* interleukin 2 (IL2, K05429): human IL2
* moesin (MSN, K05763): human MSN
* T-cell surface glycoprotein CD3 delta chain (CD3D, K06450): human CD3D
* T-cell surface glycoprotein CD3 epsilon chain (CD3E, K06451): human CD3E
* T-cell surface glycoprotein CD3 gamma chain (CD3G, K06452): human CD3G
* CD28 antigen (CD28, K06470): human CD28
* signaling lymphocytic activation molecule family member 1 (SLAMF1, CD150, K06536): human SLAMF1
* C-type lectin domain family 4 member L/M (CLEC4L_M, DC-SIGN, K06563): human CLEC4M, CD209
* cyclin-dependent kinase inhibitor 1B (CDKN1B, P27, K06624): human CDKN1B
* G1/S-specific cyclin-E1 (CCNE, K06626): human CCNE1, CCNE2
* inhibitor of nuclear factor kappa-B kinase subunit beta (IKBKB, IKKB, K07209) [EC 2.7.11.10]: human IKBKB
* inhibitor of nuclear factor kappa-B kinase subunit gamma (IKBKG, IKKG, K07210): human IKBKG
* inhibitor of nuclear factor kappa-B kinase subunit epsilon (IKBKE, IKKE, K07211) [EC 2.7.11.10]: human IKBKE
* Ras-related protein Rab-9A (RAB9A, RAB9, K07899): human RAB9A
* Ras-related protein Rab-9B (RAB9B, K07900): human RAB9B
* cytochrome c (CYC, K08738): human CYCS; budding yeast CYC7, CYC1
* interferon regulatory factor 7 (IRF7, K09447): human IRF7
* Bcl-2-binding component 3 (BBC3, PUMA, K10132): human BBC3
* RING finger and CHY zinc finger domain-containing protein 1 (RCHY1, PIRH2, K10144) [EC 2.3.2.27]: human RCHY1
* tumor protein p73 (TP73, K10148): human TP73
* G1/S-specific cyclin-D2 (CCND2, K10151): human CCND2
* G1/S-specific cyclin-D3 (CCND3, K10152): human CCND3
* toll-like receptor 2 (TLR2, CD282, K10159): human TLR2
* toll-like receptor 4 (TLR4, CD284, K10160): human TLR4
* toll-like receptor 9 (TLR9, CD289, K10161): human TLR9
* T cell receptor alpha chain V region (TRAV, K10784)
* T-cell receptor beta chain V region (TRBV, K10785)
* Janus kinase 1 (JAK1, K11217) [EC 2.7.10.2]: human JAK1
* Janus kinase 3 (JAK3, K11218) [EC 2.7.10.2]: human JAK3
* non-receptor tyrosine-protein kinase TYK2 (TYK2, K11219) [EC 2.7.10.2]: human TYK2
* signal transducer and activator of transcription 1 (STAT1, K11220): human STAT1
* signal transducer and activator of transcription 2 (STAT2, K11221): human STAT2
* signal transducer and activator of transcription 5A (STAT5A, K11223): human STAT5A
* signal transducer and activator of transcription 5B (STAT5B, K11224): human STAT5B
* tumor necrosis factor, alpha-induced protein 3 (TNFAIP3, A20, K11859) [EC 3.4.19.12]: human TNFAIP3
* low affinity immunoglobulin gamma Fc receptor II-b (FCGR2B, CD32, K12560): human FCGR2B
* ATP-dependent RNA helicase DDX58 (RIGI, DDX58, K12646) [EC 5.6.2.6]: human RIGI
* interferon-induced helicase C domain-containing protein 1 (IFIH1, MDA5, K12647) [EC 5.6.2.6]: human IFIH1
* mitochondrial antiviral-signaling protein (MAVS, IPS1, K12648): human MAVS
* double-stranded RNA-specific adenosine deaminase (ADAR, ADAR1, K12968) [EC 3.5.4.37]: human ADAR
* Bcl-2 homologous antagonist/killer (BAK, BAK1, K14021): human BAK1
* 2'-5'-oligoadenylate synthetase (OAS, K14216) [EC 2.7.7.84]: human OAS1, OAS2, OAS3
* guanine nucleotide-binding protein subunit beta-2-like 1 protein (RACK1, K14753): human RACK1; budding yeast ASC1
* interferon-induced GTP-binding protein Mx (MX, K14754): human MX1, MX2
* eukaryotic translation initiation factor 2-alpha kinase 2 (EIF2AK2, K16195) [EC 2.7.11.1]: human EIF2AK2
* Morbillivirus RNA-directed RNA polymerase L (L, K19376) [EC 2.7.7.48, 3.6.1.-, 2.7.7.88, 2.1.1.375]
* Morbillivirus phosphoprotein (P, P/V/C, K19377)
* Morbillivirus hemagglutinin glycoprotein (H, K19378)
* Morbillivirus fusion glycoprotein F0 (F, K19379)
* Morbillivirus nucleoprotein (N, K19380)
* Morbillivirus matrix protein (M, K19381)
* measles protein C (C, K22280)
* measles non-structural protein V (V, K22281)
* E3 ubiquitin-protein ligase CBL-B (CBLB, K22517) [EC 2.3.2.27]: human CBLB

[Compounds]
* Phosphatidylinositol-3,4,5-trisphosphate (C05981)

[Network elements (human)]
* MV F/H to CD28-PI3K signaling pathway (N00684)
* MV V to RIG-I-IRF7/3 signaling pathway (N00685)
* MV N to RIG-I-IRF7/3 signaling pathway (N00686)
* MV V/C to RIG-I-IRF7/3 signaling pathway (N00687)
* MV V/P/C to RIG-I-NFKB signaling pathway (N00689)
* MV V to TLR7/9-IRF7 signaling pathway (N00691)
* MV P to TLR2/4-NFKB signaling pathway (N00692)
* MV V/P to IFN signaling pathway (N00693)
* MV V/P/C to IFN signaling pathway (N00694)
* MV V to p73-mediated transcription (N00695)
* MV C to PKR-eIF2alpha signaling pathway (N00696)
* HV P to p53-mediated transcription (N00697)

[Diseases]
* Measles (H00394)

[Related pathways]
* Cell cycle (map04110)
* p53 signaling pathway (map04115)
* Ubiquitin mediated proteolysis (map04120)
* Apoptosis (map04210)
* Toll-like receptor signaling pathway (map04620)
* RIG-I-like receptor signaling pathway (map04622)
* JAK-STAT signaling pathway (map04630)
* Th1 and Th2 cell differentiation (map04658)
* T cell receptor signaling pathway (map04660)

[References]
* Schneider-Schaulies S and Schneider-Schaulies J. Measles virus-induced immunosuppression. Curr Top Microbiol Immunol 330:243-69 (2009) doi:10.1007/978-3-540-70617-5_12
* Hahm B. Hostile communication of measles virus with host innate immunity and dendritic cells. Curr Top Microbiol Immunol 330:271-87 (2009) doi:10.1007/978-3-540-70617-5_13
* Gerlier D and Valentin H. Measles virus interaction with host cells and impact on innate immunity. Curr Top Microbiol Immunol 329:163-91 (2009) doi:10.1007/978-3-540-70523-9_8
* Schneider-Schaulies S and Dittmer U. Silencing T cells or T-cell silencing: concepts in virus-induced immunosuppression. J Gen Virol 87:1423-38 (2006) doi:10.1099/vir.0.81713-0
* Avota E et al. Cytoskeletal dynamics: concepts in measles virus replication and immunomodulation. Viruses 3:102-17 (2011) doi:10.3390/v3020102
* Jiang Y et al. Host-Pathogen Interactions in Measles Virus Replication and Anti-Viral Immunity. Viruses 8:308 (2016) doi:10.3390/v8110308
* Pfaller CK and Conzelmann KK. Measles virus V protein is a decoy substrate for IkappaB kinase alpha and prevents Toll-like receptor 7/9-mediated interferon induction. J Virol 82:12365-73 (2008) doi:10.1128/JVI.01321-08
* Yokota S et al. Measles virus P protein suppresses Toll-like receptor signal through up-regulation of ubiquitin-modifying enzyme A20. FASEB J 22:74-83 (2008) doi:10.1096/fj.07-8976com
* Delpeut S et al. Host factors and measles virus replication. Curr Opin Virol 2:773-83 (2012) doi:10.1016/j.coviro.2012.10.008
* Shah M et al. Advances in Antiviral Therapies Targeting Toll-like Receptors. Expert Opin Investig Drugs 25:437-53 (2016) doi:10.1517/13543784.2016.1154040
* Yokota S et al. Measles virus suppresses interferon-alpha signaling pathway: suppression of Jak1 phosphorylation and association of viral accessory proteins, C and V, with interferon-alpha receptor complex. Virology 306:135-46 (2003) doi:10.1016/S0042-6822(02)00026-0
* Takeuchi K et al. Measles virus V protein blocks interferon (IFN)-alpha/beta but not IFN-gamma signaling by inhibiting STAT1 and STAT2 phosphorylation. FEBS Lett 545:177-82 (2003) doi:10.1016/S0014-5793(03)00528-3
* Palosaari H et al. STAT protein interference and suppression of cytokine signal transduction by measles virus V protein. J Virol 77:7635-44 (2003) doi:10.1128/JVI.77.13.7635-7644.2003
* Shaffer JA et al. The C protein of measles virus inhibits the type I interferon response. Virology 315:389-97 (2003) doi:10.1016/S0042-6822(03)00537-3
* Carsillo T et al. hsp72, a host determinant of measles virus neurovirulence. J Virol 80:11031-9 (2006) doi:10.1128/JVI.01438-06
* Zhang X et al. Hsp72 recognizes a P binding motif in the measles virus N protein C-terminus. Virology 337:162-74 (2005) doi:10.1016/j.virol.2005.03.035
* Ke Z et al. Promotion of virus assembly and organization by the measles virus matrix protein. Nat Commun 9:1736 (2018) doi:10.1038/s41467-018-04058-2
* Pfaller CK et al. Measles virus C protein impairs production of defective copyback double-stranded viral RNA and activation of protein kinase R. J Virol 88:456-68 (2014) doi:10.1128/JVI.02572-13
* Sato H et al. Measles virus N protein inhibits host translation by binding to eIF3-p40. J Virol 81:11569-76 (2007) doi:10.1128/JVI.00570-07
* Sion-Vardy N et al. Measles virus: evidence for association with lung cancer. Exp Lung Res 35:701-12 (2009) doi:10.3109/01902140902853176
* Chen M et al. Inhibition of ubiquitination and stabilization of human ubiquitin E3 ligase PIRH2 by measles virus phosphoprotein. J Virol 79:11824-36 (2005) doi:10.1128/JVI.79.18.11824-11836.2005
* Cruz CD et al. Measles virus V protein inhibits p53 family member p73. J Virol 80:5644-50 (2006) doi:10.1128/JVI.02400-05
* Servet-Delprat C et al. Consequences of Fas-mediated human dendritic cell apoptosis induced by measles virus. J Virol 74:4387-93 (2000) doi:10.1128/JVI.74.9.4387-4393.2000
* Kushwah R and Hu J. Dendritic cell apoptosis: regulation of tolerance versus immunity. J Immunol 185:795-802 (2010) doi:10.4049/jimmunol.1000325
* Vidalain PO et al. Measles virus induces functional TRAIL production by human dendritic cells. J Virol 74:556-9 (2000) doi:10.1128/JVI.74.1.556-559.2000
* Vidalain PO et al. Measle virus-infected dendritic cells develop immunosuppressive and cytotoxic activities. Immunobiology 204:629-38 (2001) doi:10.1078/0171-2985-00102
* Engelking O et al. Measles virus-induced immunosuppression in vitro is associated with deregulation of G1 cell cycle control proteins. J Gen Virol 80 ( Pt 7):1599-608 (1999) doi:10.1099/0022-1317-80-7-1599
* Fan Y et al. Breaking Bad: How Viruses Subvert the Cell Cycle. Front Cell Infect Microbiol 8:396 (2018) doi:10.3389/fcimb.2018.00396
* Griffin DE. Measles virus-induced suppression of immune responses. Immunol Rev 236:176-89 (2010) doi:10.1111/j.1600-065X.2010.00925.x
* Avota E et al. Disruption of Akt kinase activation is important for immunosuppression induced by measles virus. Nat Med 7:725-31 (2001) doi:10.1038/89106
* Avota E et al. Measles virus interacts with and alters signal transduction in T-cell lipid rafts. J Virol 78:9552-9 (2004) doi:10.1128/JVI.78.17.9552-9559.2004
* Yanagi Y et al. Measles virus: cellular receptors, tropism and pathogenesis. J Gen Virol 87:2767-79 (2006) doi:10.1099/vir.0.82221-0
* Kerdiles YM et al. Immunosuppression caused by measles virus: role of viral proteins. Rev Med Virol 16:49-63 (2006) doi:10.1002/rmv.486
* PubMed ids linked to this entry: 10423127, 10590149, 10756053, 11385511, 11846228, 12620806, 12804771, 12805463, 14585342, 15308747, 15914229, 16140759, 16237742, 16690907, 16699046, 16963735, 16971451, 17686838, 17720800, 18922877, 19198566, 19203113, 19203114, 19895323, 20601611, 20636817, 22049305, 23146309, 24155404, 26878224, 27854326, 29712906, 30510918
